Luc2, Cytochrome P450 (MITE MITE0000272; uniprot A0A6J4BC30, genpept BBQ09591.1)

Organism: Fusarium sp
Auxiliary enzymes: Luc6 (α/β hydrolase)
 Luc2 might be involved in C-20 hydroxylation

Reaction 1: monooxygenation, other.  Luc2 oxidizes the C-20, but Luc3 is required for the full oxidation of the C-20 methyl group into the carboxylic acid
  CC(C)=C/C(C)=C/C=C/C=C/C=C(\C)C(=O)CC(=O)NC(CO)CCO => CC(=CC=CC=CC=C(C)C(=O)C12OC1C(O)(CCO)NC2=O)C=C(C)CO (oxidation-cyclisation sequence with invovlement of Luc2 and Luc6)
  reaction SMARTS: [#7:1](-[#6:21](-[#6:24]-[#8:26])-[#6:22]-[#6:23]-[#8:25])-[#6:2](=[#8:7])-[#6:3]-[#6:4](=[#8:8])-[#6:5](-[#6:9])=[#6:6]-[#6:10]=[#6:11]-[#6:12]=[#6:13]-[#6:14]=[#6:15](-[#6:20])-[#6:16]=[#6:17](-[#6:19])-[#6:18]>>[#7]1-[#6:24](-[#6]2-[#6:3](-[#8]-2)(-[#6:4](=[#8:8])-[#6:5](-[#6:9])=[#6:6]-[#6:10]=[#6:11]-[#6:12]=[#6:13]-[#6:14]=[#6:15](-[#6:20])-[#6:16]=[#6:17](-[#6]-[#8])-[#6:19])-[#6:2]-1=[#8:7])(-[#8])-[#6:25]-[#6]-[#8]
  evidence: Knock-out studies; doi:10.1038/s41429-022-00529-3, doi:10.1016/j.chembiol.2013.07.004

References: doi:10.1038/s41429-022-00529-3